chitobiose degradation

Organisms with evidence: not recorded in this copy
Source: MetaCyc

Reactions in order:
1. N,N'-diacetylchitobiose 6'-phosphate + H2O => 6-phospho-β-D-glucosaminyl-(1->4)-N-acetyl-D-glucosamine + acetate (EC 3.5.1.-; RXN0-7391)
   enzyme: N,N'-diacetylchitobiose 6'-phosphate monodeacetylase, gene not recorded
2. 6-phospho-β-D-glucosaminyl-(1->4)-N-acetyl-D-glucosamine + H2O => D-glucosamine 6-phosphate + N-acetyl-D-glucosamine (RXN0-7392)
   enzyme: monoacetylchitobiose-6-phosphate hydrolase, gene not recorded

Identifier: PWY0-1309
Pathway class: Sugar Degradation
Linked pathways: N-acetyl-D-glucosamine 6-phosphate -> N-acetylglucosamine degradation I
Expected taxonomic range: Bacteria
